IGF-1 protects tubular epithelial cells during injury via activation of ERK/MAPK signaling pathway
IGF-1 protects tubular epithelial cells during injury via activation of ERK/MAPK signaling pathway. Zengbin Wu, et al. Sci Rep. 2016;6:28066. PMC4908659, F6

IGF-1 may protect tubular epithelial cells against renal injury via ERK/MAPK signaling pathway-dependent suppression of miR-429, and miR-429 inhibits Bcl-2-dependent anti-apoptosis.

Automatic matches of the figure's words to Homo sapiens gene names (unchecked): BCL2, MIR429, GTF2H2, IFI44, WDR77, H3P33, EPHB2, MAPK1, MAPK3, IGF1
